# RDH14, retinol dehydrogenase 14 (all-trans/9-cis/11-cis) (Homo sapiens)

Lipid-related gene in the LIPID MAPS Proteome Database (LMP005883). Gene ID 57665. UniProt Q53RX3.

Synonyms: PAN2; SDR7C4
Map Location: 2p24.2
Similarity: Belongs to the short-chain dehydrogenases/reductases (SDR) family.
BioCyc pathways: adenosine nucleotides degradation II
Reactome pathways: Metabolism of nucleotides; Purine catabolism; Purine metabolism
GO function: oxidoreductase activity (IEA)
GO component: lysosomal membrane (IDA); mitochondrion (IEA)
Domains: Glucose/ribitol dehydrogenase; NAD(P)-binding domain; Short-chain dehydrogenase/reductase SDR